Phospholipid metabolism in Paracoccus denitrificans (strain Pd 1222)

Class: Lipid metabolism

Member: Phosphate acyltransferase, gene plsX (Pden_1860), UniProt A1B363, EC 2.3.1.274
  a fatty acyl-[ACP] + phosphate = an acyl phosphate + holo-[ACP] [RHEA:42292]
  Location: Cytoplasm
  Evidence for the pathway: by sequence model
